# complement factor H-related protein 1/2/3
KEGG ortholog K23815
Symbol: CFHR1_2_3

[Pathways]
- Complement and coagulation cascades (map04610)

[Diseases]
- Age-related macular degeneration (H00821)
- Atypical hemolytic uremic syndrome (H01434)

[Genes in model organisms]
- Homo sapiens (human): CFHR3, CFHR1, CFHR2
- Mus musculus (house mouse): Cfhr1, Cfhr2, Cfhr3
- Rattus norvegicus (rat): Cfhr1-ps1, Cfhr1

[References]
- Skerka C et al. Molecular cloning of a human serum protein structurally related to complement factor H. J Biol Chem 266:12015-20 (1991) PMID:1711047
- Skerka C et al. Two additional human serum proteins structurally related to complement factor H. Evidence for a family of factor H-related genes. J Immunol 148:3313-8 (1992) PMID:1533657
- Skerka C et al. A novel short consensus repeat-containing molecule is related to human complement factor H. J Biol Chem 268:2904-8 (1993) PMID:8428964
